Ortholog: phytochrome-interacting factor
KEGG ortholog K16189
Symbol: PIF, PIL

[Pathways]
Plant hormone signal transduction (map04075)

[Functional classification]
KEGG Orthology (KO) > Brite Hierarchies > Protein families: genetic information processing > Transcription factors
Transcription factors > Eukaryotic type > Basic helix-loop-helix (bHLH) > HLH domain only

[Genes in model organisms]
Arabidopsis thaliana (thale cress): PIL5, PIF4, PIL1, PIL6, PIL2, UNE10, AT4G28790, AT4G28800, AT4G28811, PIF7
Oryza sativa japonica (Japanese rice): 4334324, 4337015, 4342383, 4349351, 4352761, 9270162

[References]
Moon J et al. PIF1 directly and indirectly regulates chlorophyll biosynthesis to optimize the greening process in Arabidopsis. Proc Natl Acad Sci U S A 105:9433-8 (2008) doi:10.1073/pnas.0803611105
Khanna R et al. Functional profiling reveals that only a small number of phytochrome-regulated early-response genes in Arabidopsis are necessary for optimal deetiolation. Plant Cell 18:2157-71 (2006) doi:10.1105/tpc.106.042200
Hornitschek P et al. Phytochrome interacting factors 4 and 5 control seedling growth in changing light conditions by directly controlling auxin signaling. Plant J 71:699-711 (2012) doi:10.1111/j.1365-313X.2012.05033.x
Penfield S et al. A role for an alternative splice variant of PIF6 in the control of Arabidopsis primary seed dormancy. Plant Mol Biol 73:89-95 (2010) doi:10.1007/s11103-009-9571-1
Leivar P et al. The Arabidopsis phytochrome-interacting factor PIF7, together with PIF3 and PIF4, regulates responses to prolonged red light by modulating phyB levels. Plant Cell 20:337-52 (2008) doi:10.1105/tpc.107.052142
